Cysteine Metabolism in Mycobacterium tuberculosis H37Rv
Subsystem of iNJ661, a genome-scale metabolic model of Mycobacterium tuberculosis H37Rv. It holds 5 reactions and 7 genes.

1. O succinylhomoserine lyase  elimination   reversible, EC 4.2.99.9, 2.5.1.48
   H2O + O-Succinyl-L-homoserine <-> 2-Oxobutanoate + H+ + Ammonium + Succinate  (cytosol)
   Genes: metZ [Rv0391] and metB [Rv1079]
   KEGG R00999; MetaNetX MNXR104384

2. O-succinylhomoserine lyase (L-cysteine), EC 2.5.1.48
   L-Cysteine + O-Succinyl-L-homoserine <-> L-Cystathionine + H+ + Succinate  (cytosol)
   Genes: metZ [Rv0391] and metB [Rv1079]
   Rhea 20398, 20399; KEGG R03260; MetaNetX MNXR104380

3. L-serine deaminase, EC 4.3.1.15, 4.3.1.19, 4.3.1.17
   L-Serine -> Ammonium + Pyruvate  (cytosol)
   Genes: sdaA [Rv0069c]
   Rhea 19170, 19169; KEGG R00220, R00223; MetaNetX MNXR104339

4. Serine O-acetyltransferase, EC 2.3.1.30
   Acetyl-CoA + L-Serine <-> O-Acetyl-L-serine + CoA  (cytosol)
   Genes: cysE [Rv2335]
   Rhea 24560, 24563; KEGG R00586; MetaNetX MNXR104275

5. Cysteine synthase, EC 2.5.1.47, 2.5.1.65
   O-Acetyl-L-serine + Hydrogen sulfide -> Acetate + L-Cysteine + H+  (cytosol)
   Genes: cysK2 [Rv0848] or cysK1 [Rv2334] or cysM [Rv1336]
   Rhea 14829, 14831; KEGG R00897; MetaNetX MNXR97007